slc28
Organism: Homo sapiens
Source: Surfaceome, functional category of intercellular communication
Parent category: transporter

Members (3):
1. SLC28A1, SLC28A2, SLC28A3